Possible Homo sapiens genes, matched automatically to the figure's text: FAS, ENDOG, BID, FADD, DIABLO, HTRA2

Caption: The death receptor pathway (left) is initiated by the binding of a ligand (Eg: FasL) to its receptor Fas, which results in the sequential recruitment of FADD and pro-caspase-8. c-FLIP can block the recruitment of pro-caspase-8 to the complex. The proximity of several pro-caspase-8 molecules results in its activation. Caspase-8 can proteolytically activate caspase-3, or it can cleave Bid to its truncated form t-Bid, which binds to Bax and gets integrated into the mitochondrial membrane to release cytochrome c. In response to various cellular stress-induced apoptotic stimuli, the intrinsic mitochondrial pathway is activated. This pathway involves the translocation of proapoptotic molecules such as Bax from the cytosol to the mitochondrial membrane. Bax can release cytochromec from the mitochondria into the cytosol. Cytochromec associates with Apaf-1 and caspase-9 to form the apoptosome and subsequent activation of caspase-3. Mitochondria also release AIF and Endo G, which may exert their effects on the nuclei. Mitochondria released Smac/Diablo and Omi/HtrA2 sequesters inhibitors of apoptosis (IAPs) to prevent them from inhibiting caspase-3. BNIP3 is a Bcl2 family member that is translocated and integrated into the mitochondria. Unlike other Bcl2 family members, BNIP3 can induce necrotic cell death in response to death stimuli. Activation of poly (ADP-ribose) polymerase (PARP) leads to NAD+ depletion and may induce mitochondrial depolarization to release AIF. ROS, reactive oxygen species. Legend and Figure from citation ().
Paper: Pathophysiology of Acute Kidney Injury. David P. Basile, et al. Compr Physiol. ;2(2):1303-1353. PMC3919808, F9
Pathway figure: Pathophysiology of Acute Kidney Injury
